A KEGG ortholog group

[Pathways]
  Protein export (map03060)
  Bacterial secretion system (map03070)

[Functional classification]
  KEGG Orthology (KO) > Brite Hierarchies > Protein families: signaling and cellular processes > Secretion system
  Secretion system > Sec (secretion) system > Prokaryotic Sec-SRP core components

This ortholog is secretion monitor.
KEGG ortholog K13301
Symbol: secM

[Genes in model organisms]
  Escherichia coli K-12 MG1655: secM

[References]
  Nakatogawa H et al. Control of SecA and SecM translation by protein secretion. Curr Opin Microbiol 7:145-50 (2004) doi:10.1016/j.mib.2004.01.001
  Beall B and Lutkenhaus J. Sequence analysis, transcriptional organization, and insertional mutagenesis of the envA gene of Escherichia coli. J Bacteriol 169:5408-15 (1987) PMID:2824434
